geranyl-diphosphate diphosphate-lyase (cyclizing, 1,8-cineole-forming)
KEGG reaction R09964

Equation
Geranyl diphosphate + H2O <=> 1,8-Cineole + Diphosphate

Compounds
  H2O (C00001, H2O)
  Diphosphate (C00013, H4P2O7)
  Geranyl diphosphate (C00341, C10H20O7P2)
  1,8-Cineole (C09844, C10H18O)

Substrate-product pairs
  Geranyl diphosphate / 1,8-Cineole (RC02762)

Enzymes
  1,8-cineole synthase (EC 4.2.3.108)

Cross-references
  RHEA: 32546
